Type: protein
Organism: Homo sapiens

Targets:
- [this protein] up-regulates the activity of XPO1 by binding. PMID 31075303
- [this protein] up-regulates the activity of XPOT by binding. PMID 9660920

Regulator: RAN
Identifier: P62826
Protein name: GTP-binding nuclear protein Ran